PHKG1
Organism: Homo sapiens

Complexes listed under this subunit:
PHKA1, PHKG1 [PDB; PDB:8xy7]
PHKA1 x4, PHKG1 x4, PHKB x4 [PDB; PDB:8jfl]
phosphorylase kinase complex: PHKG2, PHKA2, PHKA1, PHKG1, PHKB [Compleat; PMID 10487978, 7549948]